Receptor-proximal differences in A4B1 and A5B1 signaling events promoting p130Cas phosphorylation associated with Rac activation in migrating cells
Integrin α4β1 Promotes Focal Adhesion Kinase-Independent Cell Motility via α4 Cytoplasmic Domain-Specific Activation of c-Src . Datsun A. Hsia, et al. Mol Cell Biol. 2005 Nov;25(21):9700-9712. PMC1265817, FIG. 9

Model of receptor-proximal differences in α4β1 and α5β1 signaling events promoting p130Cas phosphorylation associated with Rac activation in migrating cells. α4β1 binding to VCAM-1 or FN (CS-1) stimulates c-Src-family PTK phosphorylation at Y418 and promotes Src catalytic activation in a FAK-independent manner. This linkage between α4 and Src does not require paxillin binding to α4, which has been shown to down-regulate Rac activation at posterior regions of migrating cells through a signaling linkage involving paxillin binding to the ADP ribosylation factor GTPase-activating protein (Arf-6 GAP) GIT1. However, α4β1-mediated Src activation requires the integrity of the α4 cytoplasmic domain, implying that Src activation does not reflect enhanced β1-mediated signaling. α4β1-mediated c-Src activation is inhibited by p50Csk PTK phosphorylation of c-Src at Y529, and α4β1-stimulated cell motility is inhibited by a catalytically inactive mutant of RPTPα, a phosphatase that can dephosphorylate Src pY529. This α4β1-Src linkage promotes p130Cas tyrosine phosphorylation and Rac activation and is associated with enhanced lamellipodium formation as well as the reversal of FAK−/− cell motility defects. Crk adaptor protein binding to phosphorylated p130Cas coupling to the guanine nucleotide exchange factor Dock180 is one of several pathways that can promote Rac activation. It is speculated that the α4 linkage to Src and lamellipodium formation at the front of cells coupled with the α4-paxillin-GIT1 linkage at the rear of cells may act to promote the establishment of cell polarity. α5β1 binding to FN (9-11) also promotes p130Cas tyrosine phosphorylation, Rac activation, and cell motility. This linkage is dependent on FAK expression and activity and is inhibited by overexpression of the FAK C-terminal domain that binds to β1 integrin-associated proteins such as talin and paxillin. Thus, FN binding α4β1 and α5β1 integrins use distinct receptor-proximal mechanisms to activate c-Src or a FAK-Src complex, respectively. Phosphorylation of p130Cas by c-Src or a FAK-Src complex occurs via a shared pathway associated with enhanced Rac activation, lamellipodium formation, and cell motility.
